pathway: DDT degradation

ModelSEED model template for fungi. Each reaction is followed by the functional roles that bring it into a model.

DDT <=> H+ + Cl- + DDE (rxn03116; conditional)
O2 + DDE <=> 1,1-Dichloro-2-(dihydroxy-4'-chlorophenyl)-2-(4'- chlorophenyl)ethylene (rxn03772; gapfilling)
O2 + 1,1-Dichloro-2-(dihydroxy-4'-chlorophenyl)-2-(4'- chlorophenyl)ethylene <=> H+ + 6-Oxo-2-hydroxy-7-(4'-chlorophenyl)-3,8,8-trichloroocta-2E,4E,7E- trienoate (rxn03569; gapfilling)
H2O + 6-Oxo-2-hydroxy-7-(4'-chlorophenyl)-3,8,8-trichloroocta-2E,4E,7E- trienoate <=> H+ + 2-(4'-Chlorophenyl)-3,3-dichloropropenoate + 2-Hydroxy-3-chloropenta-2,4-dienoate (rxn06905; conditional)
NAD + cis-2,3-Dihydrodiol DDT <=> NADH + H+ + 2,3-Dihydroxy DDT (rxn03567; conditional)
NADP + cis-2,3-Dihydrodiol DDT <=> NADPH + H+ + 2,3-Dihydroxy DDT (rxn03568; conditional)
O2 + 2,3-Dihydroxy DDT <=> H+ + 6-Oxo-2-hydroxy-7-(4'-chlorophenyl)-3,8,8,8-tetrachloroocta-2E,4E- dienoate (rxn03570; gapfilling)
CO2 + DDM <=> H+ + DDA (rxn03677; conditional)
DDD <=> H+ + Cl- + DDMU (rxn03685; conditional)
DDMS <=> H+ + Cl- + DDNU (rxn03686; conditional)
DDOH <=> H2O + DDNU (rxn03775; gapfilling)
H2O + DDMS <=> H+ + Cl- + DDOH (rxn03774; gapfilling)